Receptor: Plxnc1
Organism: Mus musculus
Protein name: Plexin-C1

Ligands in cell-cell communication lists:
- Sema7a (Semaphorin-7A): listed by Baccin 2020, Cain 2020, CellChatDB v2, ConnectomeDB2025, LIANA mouse consensus, NicheNet v1, OmniPath ligrecextra, Skelly 2018; SEMA7 signalling; cell-cell contact; inferred from the human pair; stimulation; membrane ligand; curators' verdict: correct; PMID 27533782, 10520995, 20727575, 17671519, 26633812